# USP10
Type: protein
Organism: Homo sapiens
Identifier: Q14694
Protein name: Ubiquitin carboxyl-terminal hydrolase 10

Curated causal relations that act on it:
- BECN1 (Beclin-1) stabilizes USP10 by deubiquitination.
  Evidence (PMID 21962518; Homo sapiens, H4 neuroglioma cell): Interestingly, Beclin1 also controls the protein stabilities of USP10 and USP13 by regulating their deubiquitinating activities.
- ATM (Serine-protein kinase ATM) stabilizes USP10 by phosphorylation at Ser337 (ASGTLPVsQPKSWAS), Thr42 (SGTVLCGtQAVDKLP).
  Evidence (PMID 20096447; Homo sapiens, HCT-116 cell): The translocation and stabilization of USP10 is regulated by ATM -mediated phosphorylation of USP10 at Thr42 and Ser337.
- ATM (Serine-protein kinase ATM) up-regulates the activity of USP10 by phosphorylation at Ser337 (ASGTLPVsQPKSWAS), Thr42 (SGTVLCGtQAVDKLP).
  Evidence (PMID 35627217; Homo sapiens): As shown, both AKT and ATM increase the activity of USP10. Yuan et al. demonstrated that ATM could phosphorylate USP10 at Thr42 and Ser337 upon the DNA-damage response and USP10 was translocated into the nucleus, where the N-terminus of USP10 (amino acids 1–100) binds to p53 and inhibits its ubiquitination [27].
- PRKAA1 (5'-AMP-activated protein kinase catalytic subunit alpha-1) up-regulates the activity of USP10 by phosphorylation at Ser76 (DTLPRTPsYSISSTL).
  Evidence (PMID 26876938; Homo sapiens, HCT-116 cell): Under energy stress, USP10 activity in turn is enhanced through AMPK-mediated phosphorylation of Ser76 of USP10.